Compound: Atherospermidine
KEGG compound C09347

## Properties
Formula: C18H11NO4
Exact mass: 305.0688
Mol weight: 305.28

## Cross-references
CAS: 3912-57-0
PubChem: 11538
KNApSAcK: C00001813
NIKKAJI: J104.155J
